MNXR197028: reaction in the MetaNetX namespace

Reaction: FMNH2 + Medermycin + 2 H(+) + O2 = FMN + mederrhodin A + H2O
Mass and charge balanced.
Compounds:
- FMNH2 (MNXM1107623; chebi:57618), C17H21N4O9P, charge -2, SMILES CC1=C(C)C=C2C(=C1)NC1=C(NC(=O)NC1=O)N2C[C@H](O)[C@H](O)[C@H](O)COP(=O)([O-])[O-]
- Medermycin (MNXM12223; chebi:31808), C24H27NO8, charge 0, SMILES C[C@H]1O[C@@H]2CC(=O)O[C@@H]2C2=C1C(=O)C1=C(C=CC([C@H]3C[C@@H](N(C)C)[C@H](O)[C@@H](C)O3)=C1O)C2=O
- H(+) (MNXM1; mnx:PROTON), H, charge 1, SMILES [H+]
- O2 (MNXM735438; chebi:15379), O2, charge 0, SMILES O=O
- FMN (MNXM1364147; chebi:17621), C17H21N4O9P, charge 0, SMILES CC1=C(C)C=C2C(=C1)N=C1C(=O)NC(=O)N=C1N2C[C@H](O)[C@H](O)[C@H](O)COP(=O)(O)O
- mederrhodin A (MNXM168303; metacycM:CPD-19415), C24H27NO9, charge 0, SMILES C[C@H]1O[C@@H]2CC(=O)O[C@@H]2C2=C1C(O)=C1C(=O)C(C3CC(N(C)C)[C@H](O)[C@@H](C)O3)=CC(=O)C1=C2O
- H2O (WATER; mnx:WATER), H2O, charge 0, SMILES [H]O[H]

The same reaction in each source database:
- ModelSEED rxn44791: O2 + FMNH2 + Medermycin = H2O + FMN + mederrhodin A
